D-alanine biosynthesis in Vesicomyosocius okutanii subsp. Calyptogena okutanii (strain HA)

Class: Amino-acid biosynthesis

Sub-pathway: D-alanine from L-alanine
Step 1 of 1: Alanine racemase, gene alr (COSY_0613), UniProt A5CWE3, EC 5.1.1.1
  L-alanine = D-alanine [RHEA:20249]
  Cofactors: pyridoxal 5'-phosphate
  Function: Catalyzes the interconversion of L-alanine and D-alanine. May also act on other amino acids.
  Evidence for the pathway: by sequence model
